Quercetin (part 3 of 13)
Homo sapiens, Comparative Toxicogenomics Database, MeSH D011794

- Quercetin promotes the reaction [Benzo(a)pyrene results in decreased expression of ARNT mRNA] (PMID 21256954)
- Arachidonic Acid inhibits the reaction [Quercetin results in increased phosphorylation of ATF1 protein] (PMID 20551291)
- [Cisplatin co-treated with Quercetin] results in increased expression of ATF2 mRNA (PMID 27514524)
- [Quercetin co-treated with Ascorbic Acid] results in increased expression of ATF3 mRNA (PMID 17639512)
- Quercetin inhibits the reaction [Tunicamycin results in increased expression of ATF4 protein] (PMID 22115781)
- Quercetin results in increased expression of [ATG12 protein binds to ATG5 protein] (PMID 25293876)
- SIRT3 protein affects the reaction [Quercetin results in increased expression of ATG16L1 protein] (PMID 40009568)
- [Quercetin co-treated with Ascorbic Acid] results in increased expression of AURKB mRNA (PMID 17639512)
- [Quercetin analog co-treated with Gold analog] results in increased expression of BAD protein (PMID 27470402)
- Quercetin promotes the reaction [arctigenin results in decreased phosphorylation of BAD protein] (PMID 25380086)
- Quercetin promotes the reaction [BCL2L1 protein binds to BAD protein] (PMID 18455702)
- Arsenic Trioxide promotes the reaction [Quercetin results in increased activity of BAX protein] (PMID 18359480)
- BAX protein results in increased susceptibility to Quercetin (PMID 18455702, 21138867)
- [BAX protein results in increased susceptibility to Quercetin] which results in increased cleavage of PARP1 protein (PMID 18455702)
- [bicalutamide co-treated with Curcumin co-treated with Quercetin] results in increased expression of BAX protein (PMID 27132804)
- [Curcumin co-treated with Quercetin] results in increased expression of BAX protein (PMID 27132804)
- Dihydrotestosterone inhibits the reaction [[Curcumin co-treated with Quercetin] results in increased expression of BAX protein] (PMID 27132804)
- Emulsions promotes the reaction [Quercetin inhibits the reaction [Paraquat results in increased expression of BAX mRNA]] (PMID 32527420)
- MCL1 protein inhibits the reaction [Quercetin results in increased localization of and results in increased activity of BAX protein] (PMID 21138867)
- MIR22 inhibits the reaction [Quercetin inhibits the reaction [Lipopolysaccharides results in increased expression of BAX protein]] (PMID 32329368)
- NFE2L2 protein inhibits the reaction [Quercetin results in increased expression of BAX protein] (PMID 25896339)
- [Quercetin analog co-treated with Gold analog] results in increased expression of BAX protein (PMID 27470402)
- [Quercetin co-treated with Cisplatin] results in increased expression of BAX protein (PMID 16082193)
- Quercetin inhibits the reaction [BCL2L1 protein binds to BAX protein] (PMID 18455702)
- Quercetin inhibits the reaction [Dimethyl Sulfoxide results in increased expression of BAX mRNA] (PMID 17652743)
- Quercetin inhibits the reaction [Hydrogen Peroxide results in increased expression of BAX mRNA] (PMID 20361964)
- Quercetin inhibits the reaction [Hydrogen Peroxide results in increased expression of BAX protein] (PMID 12672908, 25108166)
- Quercetin inhibits the reaction [Isoniazid results in increased expression of BAX protein] (PMID 31332904)
- Quercetin inhibits the reaction [Lipopolysaccharides results in increased expression of BAX protein] (PMID 32329368)
- Quercetin inhibits the reaction [Paraquat results in increased expression of BAX mRNA] (PMID 32527420)
- Quercetin inhibits the reaction [squamosamide inhibits the reaction [1-Methyl-4-phenylpyridinium results in increased expression of BAX protein]] (PMID 21295016)
- Quercetin promotes the reaction [Arsenic Trioxide results in increased activity of BAX protein] (PMID 18359480)
- Quercetin promotes the reaction [TNFSF10 protein affects the localization of BAX protein] (PMID 17876056)
- Quercetin promotes the reaction [TNFSF10 protein results in increased expression of BAX protein] (PMID 23711929)
- Quercetin results in increased localization of and results in increased activity of BAX protein (PMID 21138867)
- [Quercetin results in increased susceptibility to Cisplatin] which results in increased expression of BAX protein (PMID 16619537)
- BCL2 protein inhibits the reaction [[Arsenic Trioxide co-treated with Quercetin] results in increased cleavage of and results in increased activity of CASP8 protein] (PMID 18359480)
- [Cisplatin co-treated with Quercetin] results in decreased expression of BCL2 protein (PMID 16082193)
- [Dihydrotestosterone co-treated with Curcumin co-treated with Quercetin] results in increased expression of BCL2 protein (PMID 27132804)
- Emulsions promotes the reaction [Quercetin inhibits the reaction [Paraquat results in decreased expression of BCL2 mRNA]] (PMID 32527420)
- NFE2L2 protein inhibits the reaction [Quercetin results in decreased expression of BCL2 protein] (PMID 25896339)
- [pterostilbene co-treated with Quercetin] results in decreased expression of BCL2 protein (PMID 18852136)
- [Quercetin analog co-treated with Gold analog] results in decreased expression of BCL2 protein (PMID 27470402)
- [Quercetin analog co-treated with Nickel] results in decreased expression of BCL2 protein (PMID 20577783)
- Quercetin inhibits the reaction [Glucose results in increased degradation of and results in decreased expression of BCL2 protein] (PMID 19557821)
- Quercetin inhibits the reaction [Hydrogen Peroxide results in decreased expression of BCL2 protein] (PMID 12672908, 25108166)
- Quercetin inhibits the reaction [Isoniazid results in decreased expression of BCL2 protein] (PMID 31332904)
- Quercetin inhibits the reaction [Paclitaxel results in increased phosphorylation of BCL2 protein] (PMID 11597122)
- Quercetin inhibits the reaction [Paraquat results in decreased expression of BCL2 mRNA] (PMID 32527420)
- Quercetin inhibits the reaction [squamosamide inhibits the reaction [1-Methyl-4-phenylpyridinium results in decreased expression of BCL2 protein]] (PMID 21295016)
- Quercetin inhibits the reaction [tert-Butylhydroperoxide results in decreased expression of BCL2 protein] (PMID 27050144)
- Quercetin promotes the reaction [TNFSF10 protein results in decreased expression of BCL2 protein] (PMID 23711929)
- [Quercetin results in increased susceptibility to Cisplatin] which results in decreased expression of BCL2 protein (PMID 16619537)
- RELA protein affects the reaction [[pterostilbene co-treated with Quercetin] results in decreased expression of BCL2 protein] (PMID 18852136)
- Quercetin inhibits the reaction [Tetradecanoylphorbol Acetate results in increased expression of BCL2A1 mRNA] (PMID 20438634)
- [Arsenic Trioxide co-treated with Quercetin] results in decreased expression of BCL2L1 protein (PMID 18359480)
- [Cisplatin co-treated with Quercetin] results in decreased expression of BCL2L1 protein (PMID 16082193)
- Quercetin inhibits the reaction [tert-Butylhydroperoxide results in decreased expression of BCL2L1 protein] (PMID 27050144)
- [Quercetin results in increased susceptibility to Cisplatin] which results in decreased expression of BCL2L1 protein (PMID 16619537)
- [Quercetin co-treated with Ascorbic Acid] results in decreased expression of BCL2L14 mRNA (PMID 17639512)
- 2-(2-amino-3-methoxyphenyl)-4H-1-benzopyran-4-one inhibits the reaction [Quercetin results in increased expression of BGLAP protein] (PMID 24102669)
- [Arsenic Trioxide co-treated with Quercetin] results in increased cleavage of BID protein (PMID 18359480)
- Quercetin promotes the reaction [TNFSF10 protein results in decreased expression of BID protein] (PMID 23711929)
- Quercetin promotes the reaction [TNFSF10 protein results in increased cleavage of BID protein] (PMID 17876056)
- [Quercetin co-treated with Ascorbic Acid] results in increased expression of BIRC3 mRNA (PMID 17639512)
- 2-(2-amino-3-methoxyphenyl)-4H-1-benzopyran-4-one inhibits the reaction [Quercetin results in decreased expression of BIRC5 protein] (PMID 18377872)
- benzyloxycarbonylleucyl-leucyl-leucine aldehyde inhibits the reaction [Quercetin results in decreased expression of BIRC5 protein] (PMID 17548900)
- [Cisplatin co-treated with Quercetin] results in decreased expression of BIRC5 protein (PMID 16082193)
- N-(2-(4-bromocinnamylamino)ethyl)-5-isoquinolinesulfonamide inhibits the reaction [Quercetin results in decreased expression of BIRC5 protein] (PMID 18377872)
- [Quercetin analog co-treated with Nickel] results in decreased expression of BIRC5 protein (PMID 20577783)
- [Quercetin co-treated with hyperoside] results in decreased expression of BIRC5 mRNA (PMID 24173369)
- [Quercetin co-treated with hyperoside] results in decreased expression of BIRC5 protein (PMID 24173369)
- Quercetin inhibits the reaction [SP1 protein binds to BIRC5 promoter] (PMID 18377872)
- Quercetin inhibits the reaction [TNFSF10 protein results in increased expression of BIRC5 protein] (PMID 21933852)
- [Resveratrol co-treated with Quercetin] results in decreased expression of BIRC5 mRNA (PMID 23530649)
- [Resveratrol co-treated with Quercetin] results in decreased expression of BIRC5 protein (PMID 23530649)
- [Cisplatin co-treated with Quercetin] results in increased expression of BRAF mRNA (PMID 27514524)
- [bisphenol A co-treated with Quercetin] results in decreased expression of BRCA2 mRNA (PMID 36982678)
- [Quercetin co-treated with Ascorbic Acid] results in increased expression of BUB1 mRNA (PMID 17639512)
- Quercetin inhibits the reaction [Glucose results in increased expression of CASP1 protein] (PMID 23647015)
- Quercetin inhibits the reaction [Lipopolysaccharides results in increased expression of CASP1 protein] (PMID 34791735)
- Quercetin promotes the reaction [Acetylcysteine inhibits the reaction [Lipopolysaccharides results in increased expression of CASP1 protein]] (PMID 34791735)
- EP300 protein affects the reaction [Quercetin promotes the reaction [trichostatin A results in increased activity of CASP10 protein]] (PMID 30958996)
- EP300 protein affects the reaction [Quercetin promotes the reaction [Vorinostat results in increased activity of CASP10 protein]] (PMID 30958996)
- Quercetin promotes the reaction [trichostatin A results in increased activity of CASP10 protein] (PMID 30958996)
- Quercetin promotes the reaction [Vorinostat results in increased activity of CASP10 protein] (PMID 30958996)
- [Quercetin results in increased susceptibility to TNFSF10 protein] which results in increased cleavage of CASP10 protein (PMID 21933852)
- [Temozolomide co-treated with Quercetin] results in increased expression of CASP12 protein (PMID 24126416)
- 2-(2-amino-3-methoxyphenyl)-4H-1-benzopyran-4-one inhibits the reaction [Quercetin results in increased cleavage of CASP3 protein] (PMID 14688022, 21165570)
- 2-Methoxyestradiol promotes the reaction [Quercetin results in increased cleavage of CASP3 protein] (PMID 26011145)
- benzyloxycarbonyl-valyl-alanyl-aspartic acid analog inhibits the reaction [[Quercetin co-treated with TNFSF10 protein] results in increased cleavage of CASP3 protein] (PMID 20096292)
- benzyloxycarbonyl-valyl-alanyl-aspartic acid analog inhibits the reaction [Quercetin results in increased cleavage of CASP3 protein] (PMID 14688022)
- benzyloxycarbonyl-valyl-alanyl-aspartic acid analog inhibits the reaction [[Quercetin results in increased susceptibility to TNFSF10 protein] promotes the reaction [TNFSF10 protein results in increased cleavage of CASP3 protein]] (PMID 21933852)
- benzyloxycarbonyl-valyl-alanyl-aspartyl-fluoromethane inhibits the reaction [Quercetin results in increased activity of CASP3 protein] (PMID 24647664)
- [bicalutamide co-treated with Curcumin co-treated with Quercetin] results in increased expression of CASP3 protein (PMID 27132804)
- [Curcumin co-treated with Quercetin] results in increased expression of CASP3 protein (PMID 27132804)
- DDIT3 protein affects the reaction [[TNFSF10 protein co-treated with Quercetin] results in increased cleavage of CASP3 protein] (PMID 24612139)
- Dihydrotestosterone inhibits the reaction [[Curcumin co-treated with Quercetin] results in increased expression of CASP3 protein] (PMID 27132804)
- EP300 protein affects the reaction [Quercetin promotes the reaction [trichostatin A results in increased activity of CASP3 protein]] (PMID 30958996)
- EP300 protein affects the reaction [Quercetin promotes the reaction [Vorinostat results in increased activity of CASP3 protein]] (PMID 30958996)
- [ESR1 protein results in increased susceptibility to Quercetin] which results in increased cleavage of CASP3 protein (PMID 19194971)
- [ESR2 protein results in increased susceptibility to Quercetin] which results in increased cleavage of CASP3 protein (PMID 21732360)
- HSPA5 protein inhibits the reaction [Quercetin results in increased expression of CASP3 protein modified form] (PMID 19017364)
- MCL1 protein inhibits the reaction [Quercetin results in increased activity of CASP3 protein] (PMID 21138867)
- MIR22 inhibits the reaction [Quercetin inhibits the reaction [Lipopolysaccharides results in increased cleavage of CASP3 protein]] (PMID 32329368)
- MIR34A mRNA affects the reaction [Quercetin results in increased cleavage of CASP3 protein] (PMID 25896587)
- NFE2L2 protein inhibits the reaction [Quercetin results in increased cleavage of CASP3 protein] (PMID 25896339)
- pyrazolanthrone inhibits the reaction [Quercetin results in increased cleavage of CASP3 protein] (PMID 21165570)
- [Quercetin analog co-treated with Gold analog] results in increased cleavage of CASP3 protein (PMID 27470402)
- [Quercetin analog co-treated with Gold analog] results in increased expression of and results in increased activity of CASP3 protein (PMID 27470402)
- [Quercetin analog co-treated with Nickel] results in increased activity of CASP3 protein (PMID 20577783)
- [Quercetin co-treated with Cisplatin] results in increased activity of CASP3 protein (PMID 27514524)
- [Quercetin co-treated with hyperoside] results in increased cleavage of CASP3 protein (PMID 24173369, 25354548)
- [Quercetin co-treated with manumycin] results in decreased expression of CASP3 protein (PMID 14625852)
- [Quercetin co-treated with Temozolomide] results in increased activity of CASP3 protein (PMID 20654599)
- [Quercetin co-treated with TNFSF10 protein] results in increased cleavage of CASP3 protein (PMID 18980244, 20096292)
- Quercetin inhibits the reaction [5-methylselenylmethyl-2'-deoxyuridine results in increased cleavage of and results in increased activity of CASP3 protein] (PMID 22002103)
- Quercetin inhibits the reaction [5-phenylselenylmethyl-2'-deoxyuridine results in increased cleavage of and results in increased activity of CASP3 protein] (PMID 22002103)
- Quercetin inhibits the reaction [Hydrogen Peroxide results in increased activity of CASP3 protein] (PMID 18385095)
- Quercetin inhibits the reaction [Hydrogen Peroxide results in increased cleavage of and results in increased activity of CASP3 protein] (PMID 12672908, 15795422)
- Quercetin inhibits the reaction [Hydrogen Peroxide results in increased expression of CASP3 mRNA] (PMID 20361964)
- Quercetin inhibits the reaction [iroxanadine inhibits the reaction [Oxygen deficiency results in increased activity of CASP3 protein]] (PMID 15583868)
- Quercetin inhibits the reaction [Isoniazid results in increased cleavage of CASP3 protein] (PMID 31332904)
- Quercetin inhibits the reaction [Lipopolysaccharides results in increased cleavage of CASP3 protein] (PMID 17929310, 32329368)
- Quercetin inhibits the reaction [o,p'-DDT results in increased expression of CASP3 protein modified form] (PMID 35122929)
- Quercetin inhibits the reaction [zearalenol results in increased activity of CASP3 protein] (PMID 26584763)
- Quercetin promotes the reaction [2-Methoxyestradiol results in increased cleavage of CASP3 protein] (PMID 26011145)
- Quercetin promotes the reaction [Gemcitabine results in increased activity of CASP3 protein] (PMID 26050647)
- Quercetin promotes the reaction [TNFSF10 protein results in increased activity of CASP3 protein] (PMID 18377872, 23711929)
- Quercetin promotes the reaction [TNFSF10 protein results in increased cleavage of CASP3 protein] (PMID 17876056)
- Quercetin promotes the reaction [TNFSF10 protein results in increased expression of CASP3 protein modified form] (PMID 17548900)
- Quercetin promotes the reaction [trichostatin A results in increased activity of CASP3 protein] (PMID 30958996)
- Quercetin promotes the reaction [Vorinostat results in increased activity of CASP3 protein] (PMID 30958996)
- Quercetin results in increased activity of and results in increased cleavage of CASP3 protein (PMID 23918355, 24299158)
- Quercetin results in increased cleavage of and results in increased activity of CASP3 protein (PMID 12874837)
- Quercetin results in increased expression of and results in increased activity of CASP3 protein (PMID 30152185)
- [Quercetin results in increased susceptibility to ABT-737] which results in increased activity of CASP3 protein (PMID 23353698)
- [Quercetin results in increased susceptibility to TNFSF10 protein] promotes the reaction [TNFSF10 protein results in increased cleavage of CASP3 protein] (PMID 21933852)
- [Resveratrol co-treated with Quercetin] results in increased cleavage of CASP3 protein (PMID 23530649)
- SB 203580 inhibits the reaction [[ESR1 protein results in increased susceptibility to Quercetin] which results in increased cleavage of CASP3 protein] (PMID 19194971)
- SB 203580 inhibits the reaction [[ESR2 protein results in increased susceptibility to Quercetin] which results in increased cleavage of CASP3 protein] (PMID 21732360)
- [Tamoxifen co-treated with Quercetin] affects the activity of CASP3 protein (PMID 32530119)
- [Temozolomide co-treated with Quercetin] results in increased activity of CASP3 protein (PMID 24126416)
- [TNFSF10 protein co-treated with Quercetin] results in increased cleavage of CASP3 protein (PMID 24612139)
- U 0126 inhibits the reaction [Quercetin results in increased cleavage of CASP3 protein] (PMID 14688022)
- 2-(2-amino-3-methoxyphenyl)-4H-1-benzopyran-4-one inhibits the reaction [Quercetin results in increased cleavage of CASP7 protein] (PMID 14688022)
- HSPA5 protein inhibits the reaction [Quercetin results in increased expression of CASP7 protein modified form] (PMID 19017364)
- MCL1 protein inhibits the reaction [Quercetin results in increased activity of CASP7 protein] (PMID 21138867)
- Quercetin inhibits the reaction [tert-Butylhydroperoxide results in increased cleavage of CASP7 protein] (PMID 27050144)
- U 0126 inhibits the reaction [Quercetin results in increased cleavage of CASP7 protein] (PMID 14688022)
- 2-(2-amino-3-methoxyphenyl)-4H-1-benzopyran-4-one inhibits the reaction [Quercetin results in increased cleavage of CASP8 protein] (PMID 21165570)
- [Arsenic Trioxide co-treated with Quercetin] results in increased cleavage of and results in increased activity of CASP8 protein (PMID 18359480)
- pyrazolanthrone inhibits the reaction [Quercetin results in increased cleavage of CASP8 protein] (PMID 21165570)
- Quercetin inhibits the reaction [N,N-dimethylphytosphingosine results in increased activity of CASP8 protein] (PMID 19481559)
- Quercetin promotes the reaction [TNFSF10 protein affects the localization of CASP8 protein] (PMID 17876056)
- Quercetin promotes the reaction [TNFSF10 protein results in increased activity of CASP8 protein] (PMID 18377872)
- Quercetin promotes the reaction [TNFSF10 protein results in increased cleavage of CASP8 protein] (PMID 17548900, 20096292)
- Quercetin results in increased cleavage of and results in increased activity of CASP8 protein (PMID 30152185)
- TNFSF10 protein promotes the reaction [Quercetin results in increased cleavage of CASP8 protein] (PMID 24612139)
- 2-(2-amino-3-methoxyphenyl)-4H-1-benzopyran-4-one inhibits the reaction [Quercetin results in increased cleavage of CASP9 protein] (PMID 21165570)
- benzyloxycarbonyl-valyl-alanyl-aspartic acid analog inhibits the reaction [[Quercetin co-treated with TNFSF10 protein] results in increased cleavage of CASP9 protein] (PMID 20096292)
- DDIT3 protein affects the reaction [[TNFSF10 protein co-treated with Quercetin] results in increased cleavage of CASP9 protein] (PMID 24612139)
- MCL1 protein inhibits the reaction [Quercetin results in increased activity of CASP9 protein] (PMID 21138867)
- MIR22 inhibits the reaction [Quercetin inhibits the reaction [Lipopolysaccharides results in increased cleavage of CASP9 protein]] (PMID 32329368)
- pyrazolanthrone inhibits the reaction [Quercetin results in increased cleavage of CASP9 protein] (PMID 21165570)
- [Quercetin analog co-treated with Nickel] results in increased activity of CASP9 protein (PMID 20577783)
- [Quercetin co-treated with Cisplatin] results in increased activity of CASP9 protein (PMID 27514524)
- [Quercetin co-treated with TNFSF10 protein] results in increased cleavage of CASP9 protein (PMID 20096292)
- Quercetin inhibits the reaction [5-methylselenylmethyl-2'-deoxyuridine results in increased cleavage of CASP9 protein] (PMID 22002103)
- Quercetin inhibits the reaction [5-phenylselenylmethyl-2'-deoxyuridine results in increased cleavage of CASP9 protein] (PMID 22002103)
- Quercetin inhibits the reaction [Hydrogen Peroxide results in increased cleavage of CASP9 protein] (PMID 25108166)
- Quercetin inhibits the reaction [Hydrogen Peroxide results in increased expression of CASP9 mRNA] (PMID 20361964)
- Quercetin inhibits the reaction [iroxanadine inhibits the reaction [Oxygen deficiency results in increased activity of CASP9 protein]] (PMID 15583868)
- Quercetin inhibits the reaction [Isoniazid results in increased cleavage of CASP9 protein] (PMID 31332904)
- Quercetin inhibits the reaction [Lipopolysaccharides results in increased cleavage of CASP9 protein] (PMID 32329368)
- Quercetin inhibits the reaction [o,p'-DDT results in increased expression of CASP9 protein modified form] (PMID 35122929)
- Quercetin inhibits the reaction [tert-Butylhydroperoxide results in increased cleavage of CASP9 protein] (PMID 27050144)
- Quercetin promotes the reaction [Gemcitabine results in increased activity of CASP9 protein] (PMID 26050647)
- Quercetin promotes the reaction [TNFSF10 protein results in increased activity of CASP9 protein] (PMID 18377872)
- Quercetin results in decreased expression of and results in increased activity of CASP9 protein (PMID 30152185)
- [Quercetin results in increased susceptibility to ABT-737] which results in increased activity of CASP9 protein (PMID 23353698)
- [Tamoxifen co-treated with Quercetin] affects the activity of CASP9 protein (PMID 32530119)
- [Temozolomide co-treated with Quercetin] results in increased activity of CASP9 protein (PMID 24126416)
- [TNFSF10 protein co-treated with Quercetin] results in increased cleavage of CASP9 protein (PMID 24612139)
- [Quercetin co-treated with Cisplatin] results in increased expression of CAT mRNA (PMID 24999622)
- Quercetin inhibits the reaction [Benzoic Acid results in decreased activity of CAT protein] (PMID 24745150)
- Quercetin inhibits the reaction [bifenthrin results in decreased activity of CAT protein] (PMID 19833193)
- Quercetin inhibits the reaction [Citric Acid results in decreased activity of CAT protein] (PMID 24745150)
- Quercetin inhibits the reaction [Hydrogen Peroxide results in decreased activity of CAT protein] (PMID 25108166)
- Quercetin inhibits the reaction [mancozeb results in decreased activity of CAT protein] (PMID 23024109)
- Quercetin inhibits the reaction [ochratoxin A results in decreased activity of CAT protein] (PMID 25532488)
- Quercetin inhibits the reaction [Oleic Acid results in decreased activity of CAT protein] (PMID 23348005)
- Quercetin inhibits the reaction [o,p'-DDT results in decreased activity of CAT protein] (PMID 35122929)
- Quercetin inhibits the reaction [Silver analog results in increased activity of CAT protein] (PMID 27113704)
- Quercetin inhibits the reaction [tert-Butylhydroperoxide results in increased activity of CAT protein] (PMID 16126241)
- Nystatin inhibits the reaction [Quercetin affects the localization of CAV1 protein] (PMID 17876056)
- Quercetin inhibits the reaction [Hydrogen Peroxide results in increased expression of CAV1 mRNA] (PMID 18385095)
- Quercetin inhibits the reaction [Hydrogen Peroxide results in increased expression of CAV1 protein] (PMID 18385095)
- Quercetin inhibits the reaction [Lysophosphatidylcholines results in increased expression of CAV1 mRNA] (PMID 27257344)
- Quercetin inhibits the reaction [Lysophosphatidylcholines results in increased expression of CAV1 protein] (PMID 27257344)
- Quercetin inhibits the reaction [Hydrogen Peroxide results in increased expression of CAVIN1 protein] (PMID 21705337)
- Quercetin binds to and results in decreased activity of CBR1 protein (PMID 25541467)
- [Quercetin co-treated with NADP] binds to CBR1 protein (PMID 25526675)
- Quercetin inhibits the reaction [CBR1 protein results in increased metabolism of 4-(N-methyl-N-nitrosamino)-1-(3-pyridyl)-1-butanone] (PMID 11306090)
- Quercetin inhibits the reaction [CBR1 protein results in increased reduction of 2,3-hexanedione] (PMID 25541467)
- Quercetin analog inhibits the reaction [[24-hydroxycholesterol co-treated with 27-hydroxycholesterol co-treated with cholest-5-en-3 beta,7 alpha-diol] results in increased expression of CCL2 mRNA] (PMID 24802026)
- Quercetin analog inhibits the reaction [24-hydroxycholesterol results in increased expression of CCL2 mRNA] (PMID 24802026)
- Quercetin analog inhibits the reaction [27-hydroxycholesterol results in increased expression of CCL2 mRNA] (PMID 24802026)
- Quercetin analog inhibits the reaction [cholest-5-en-3 beta,7 alpha-diol results in increased expression of CCL2 mRNA] (PMID 24802026)
- [Quercetin co-treated with dinitrophenyl-human serum albumin conjugate] affects the secretion of CCL2 protein (PMID 31672514)
- Quercetin inhibits the reaction [Hydrogen Peroxide results in increased expression of CCL2 mRNA] (PMID 9292787)
- Quercetin inhibits the reaction [[lipopolysaccharide, E coli O55-B5 co-treated with TNF protein] results in increased expression of CCL2 mRNA] (PMID 17880982)
- Quercetin inhibits the reaction [lipopolysaccharide, E coli O55-B5 results in increased expression of CCL2 mRNA] (PMID 21756928)
- Quercetin inhibits the reaction [Lipopolysaccharides results in increased expression of CCL2 mRNA] (PMID 21371465)
- Quercetin inhibits the reaction [PD168393 results in increased expression of CCL2 mRNA] (PMID 21967610)
- Quercetin inhibits the reaction [S100B protein results in increased expression of CCL2 mRNA] (PMID 17103373)
- Quercetin inhibits the reaction [Tetradecanoylphorbol Acetate results in increased expression of CCL2 mRNA] (PMID 20438634)
- Quercetin inhibits the reaction [TNF protein results in increased expression of CCL2 mRNA] (PMID 18489909, 9292787)
- Quercetin inhibits the reaction [TNF protein results in increased expression of CCL2 protein] (PMID 16794257, 18489909)
- [Vitamin E co-treated with Quercetin co-treated with kaempferol co-treated with 3,4-dihydroxyphenylethanol] results in decreased expression of CCL5 mRNA (PMID 16797527)
- [Cisplatin co-treated with Quercetin] results in increased expression of CCNA1 mRNA (PMID 27514524)
- [Cisplatin co-treated with Quercetin] results in increased expression of CCNA2 mRNA (PMID 27514524)
- [Cisplatin co-treated with Quercetin] results in increased expression of CCNB1 mRNA (PMID 27514524)
- Quercetin inhibits the reaction [NFYA protein binds to CCNB1 promoter] (PMID 19009557)
- [Cisplatin co-treated with Quercetin] results in increased expression of CCNB2 mRNA (PMID 27514524)
- [Cisplatin co-treated with Quercetin] results in increased expression of CCND1 mRNA (PMID 27514524)
- FZD4 protein inhibits the reaction [Quercetin results in decreased expression of CCND1 protein] (PMID 34219513)
- FZD4 protein promotes the reaction [Lithium Chloride inhibits the reaction [Quercetin results in decreased expression of CCND1 protein]] (PMID 34219513)
- Lithium Chloride inhibits the reaction [Quercetin results in decreased expression of CCND1 protein] (PMID 34219513)
- MIR22 inhibits the reaction [Quercetin inhibits the reaction [Lipopolysaccharides results in decreased expression of CCND1 protein]] (PMID 32329368)
- [Quercetin analog co-treated with Gold analog] results in decreased expression of CCND1 protein (PMID 27470402)
- [Quercetin co-treated with IL6 protein] results in decreased expression of CCND1 mRNA (PMID 22394507)
- [Quercetin co-treated with IL6 protein] results in decreased expression of CCND1 protein (PMID 22394507)
- Quercetin inhibits the reaction [IL6 protein promotes the reaction [STAT3 protein binds to CCND1 promoter]] (PMID 22394507)
- Quercetin inhibits the reaction [Lipopolysaccharides results in decreased expression of CCND1 protein] (PMID 32329368)
- Quercetin inhibits the reaction [Tetradecanoylphorbol Acetate results in increased expression of CCND1 mRNA] (PMID 20438634)
- Quercetin inhibits the reaction [TNF protein results in increased expression of CCND1 protein] (PMID 12589822)
- Tamoxifen affects the reaction [Quercetin affects the expression of CCND1 mRNA] (PMID 32530119)
- [Cisplatin co-treated with Quercetin] results in increased expression of CCND2 mRNA (PMID 27514524)
- [Quercetin co-treated with Ascorbic Acid] results in increased expression of CCND2 mRNA (PMID 17639512)
- [Cisplatin co-treated with Quercetin] results in increased expression of CCND3 mRNA (PMID 27514524)
- [Cisplatin co-treated with Quercetin] results in increased expression of CCNE1 mRNA (PMID 27514524)
- Quercetin inhibits the reaction [TNF protein results in increased expression of CCNE1 protein] (PMID 12589822)
